# 3alpha,11beta,21-trihydroxy-20-oxo-5beta-pregnan-18-al:NAD+ oxidoreductase (B-specific)
KEGG reaction R04835

Equation:
3alpha,11beta,21-Trihydroxy-20-oxo-5beta-pregnan-18-al + NAD+ <=> 11beta,21-Dihydroxy-3,20-oxo-5beta-pregnan-18-al + NADH + H+

Compounds:
  NAD+ (C00003, C21H28N7O14P2)
  NADH (C00004, C21H29N7O14P2)
  H+ (C00080, H)
  11beta,21-Dihydroxy-3,20-oxo-5beta-pregnan-18-al (C05473, C21H30O5)
  3alpha,11beta,21-Trihydroxy-20-oxo-5beta-pregnan-18-al (C05474, C21H32O5)

Substrate-product pairs:
  NAD+ / NADH (RC00001)
  11beta,21-Dihydroxy-3,20-oxo-5beta-pregnan-18-al / 3alpha,11beta,21-Trihydroxy-20-oxo-5beta-pregnan-18-al (RC00144)

Pathways:
  Steroid hormone biosynthesis (map00140)

Enzymes:
  3alpha-hydroxysteroid 3-dehydrogenase (Si-specific) (EC 1.1.1.50)

Orthologs:
  3alpha-hydroxysteroid 3-dehydrogenase / chlordecone reductase (AKR1C4, K00037): human AKR1C4
